Reaction: H2O + Salicin <-> D-Glucose + Salicyl alcohol (SABIO-RK)

Arabidopsis thaliana: beta-glucosidase (EC 3.2.1.21), BGLU46 (O80690). Source: Arabidopsis thaliana beta-Glucosidases BGLU45 and BGLU46 hydrolyse monolignol glucosides (PMID 16814332).
  - Salicin + H2O => Salicyl alcohol + D-Glucose; tissue shoot